Reaction: 3,5-Dichlorocatechol + Oxygen <=> 2,4-Dichloro-cis,cis-muconate
KEGG reaction R05407

## Equation
3,5-Dichlorocatechol + Oxygen <=> 2,4-Dichloro-cis,cis-muconate

## Compounds
Oxygen (C00007, O2)
3,5-Dichlorocatechol (C02933, C6H4Cl2O2)
2,4-Dichloro-cis,cis-muconate (C03918, C6H4Cl2O4)

## Substrate-product pairs
3,5-Dichlorocatechol / 2,4-Dichloro-cis,cis-muconate (RC00535)

## Pathways
Chlorocyclohexane and chlorobenzene degradation (map00361)
Microbial metabolism in diverse environments (map01120)

## Enzymes
(EC 1.13.11.-)

## Orthologs
chlorocatechol 1,2-dioxygenase (tcbC, tfdC, K15253)

## Comment
3,5-dichlorocatechol 1,2-dioxygenase

## Cross-references
RHEA: 48575
